Reaction catalysed:
- L-hyoscyamine + 2-oxoglutarate + O2 = (6S)-6-hydroxyhyoscyamine + succinate + CO2
Rhea reactions: L-hyoscyamine + 2-oxoglutarate + O2 = (6S)-6-hydroxyhyoscyamine + succinate + CO2 (RHEA:12629)
Cofactors recorded on its proteins: Fe(2+) (2), L-ascorbate (2)
Pathways recorded on its proteins:
- Alkaloid biosynthesis; scopolamine biosynthesis (2)

Swiss-Prot proteins (2 in 2 organisms):
- Atropa belladonna (Belladonna) (Deadly nightshade): H6H (Q9XJ43)
- Hyoscyamus niger (Black henbane): H6H (P24397)

This is EC 1.14.11.11, hyoscyamine (6S)-dioxygenase.
Other names: hyoscyamine (6S)-hydroxylase; hyoscyamine 6beta-hydroxylase
Class: Oxidoreductases (EC 1.-.-.-) > Acting on paired donors, with incorporation or reduction of molecular oxygen. The oxygen incorporated need not be derived from O2 (EC 1.14.-.-) > With 2-oxoglutarate as one donor, and incorporation of one atom each of oxygen into both donors (EC 1.14.11.-)
